A biochemical reaction

[Equation]
all-trans-Phytofluene + Acceptor <=> all-trans-zeta-Carotene + Reduced acceptor

[Compounds]
  Acceptor (C00028)
  Reduced acceptor (C00030)
  all-trans-Phytofluene (C05414, C40H62)
  all-trans-zeta-Carotene (C05430, C40H60)

[Substrate-product pairs]
  all-trans-Phytofluene / all-trans-zeta-Carotene (RC01214)

[Pathways]
  Carotenoid biosynthesis (map00906)
  Metabolic pathways (map01100)
  Biosynthesis of secondary metabolites (map01110)

[Modules]
  Lycopene biosynthesis, geranylgeranyl-PP => lycopene (M00097)

The reaction described above: 15-cis-phytoene:acceptor oxidoreductase
KEGG reaction R04787

[Enzymes]
  15-cis-phytoene desaturase (EC 1.3.5.5)
  phytoene desaturase (neurosporene-forming) (EC 1.3.99.28)
  phytoene desaturase (zeta-carotene-forming) (EC 1.3.99.29)
  phytoene desaturase (3,4-didehydrolycopene-forming) (EC 1.3.99.30)
  phytoene desaturase (lycopene-forming) (EC 1.3.99.31)

[Orthologs]
  15-cis-phytoene desaturase (PDS, crtP, K02293): Arabidopsis PDS3
  phytoene desaturase (crtI, K10027)
  phytoene desaturase (3,4-didehydrolycopene-forming) (AL1, K15745)

[Comment]
  phytoene dehydrogenase, phytoene desaturase(CrtI,Al-1,CrtP/pds)

[Cross-references]
  RHEA: 30610
